Organism: Streptomyces coelicolor A3(2)
Source: Abasy Atlas

Activated targets (3):
- SCO4002, secreted protein: weak evidence
- SCO3323, RNA polymerase sigma factor: weak evidence
- SCO4034, RNA polymerase sigma factor: weak evidence

Regulon: rsbV regulon
Regulator gene: SCO3549
